Pyridoxine 5'-phosphate biosynthesis in Histophilus somni (strain 129Pt) (Haemophilus somnus)

Class: Cofactor biosynthesis

Sub-pathway: pyridoxine 5'-phosphate from D-erythrose 4-phosphate
Step 3 of 5: Phosphoserine aminotransferase, gene serC (HS_0611), UniProt Q0I322, EC 2.6.1.52
  O-phospho-L-serine + 2-oxoglutarate = 3-phosphooxypyruvate + L-glutamate [RHEA:14329]
  4-(phosphooxy)-L-threonine + 2-oxoglutarate = (R)-3-hydroxy-2-oxo-4-phosphooxybutanoate + L-glutamate [RHEA:16573]
  Cofactors: pyridoxal 5'-phosphate
  Location: Cytoplasm
  Function: Catalyzes the reversible conversion of 3-phosphohydroxypyruvate to phosphoserine and of 3-hydroxy-2-oxo-4-phosphonooxybutanoate to phosphohydroxythreonine.
  Evidence for the pathway: by sequence model
